VapC regulation of the major glycerol-utilizing pathways identified in M
A VapBC Toxin-Antitoxin Module Is a Posttranscriptional Regulator of Metabolic Flux in Mycobacteria. Joanna L. McKenzie, et al. J Bacteriol. 2012 May;194(9):2189-2204. PMC3347065, F2

VapC regulation of the major glycerol-utilizing pathways identified in M. smegmatis. The schematic diagram indicates the glycerol-utilizing pathways present in M. smegmatis. The numbers in red represent gene expression ratios determined by microarray analysis in response to VapC expression. The black numbers represent gene expression ratios of selected genes involved in glycerol metabolism obtained through comparison of ΔvapBC deletion mutant mRNA levels with M. smegmatis mc2155 as determined by qRT-PCR (see ). Two pathways for glycerol metabolism are represented and have been assembled based on putative roles for genes annotated in M. smegmatis genome. Pathway 1 indicates glycerol utilization mediated by an ATP-dependent glycerol kinase and a glycerol dehydrogenase. A second pathway (pathway 2) requires a glycerol dehydrogenase and dihydroxyacetone kinase to convert glycerol to dihydroxyacetone phosphate (DHA-P). A parallel branch in pathway 2 dehydrates glycerol by a coenzyme B12-dependent glycerol dehydratase to synthesize propanediol derivatives. The genes and the proteins they encode are as follows: glpF, glycerol uptake facilitator; glpK, glycerol kinase; glpD, glycerol-3-phosphate dehydrogenase; dhaF, glycerol uptake facilitator; dhaKLM, DHA kinase; dhaB, glycerol dehydratase; dhaT, NADH-dependent 1,3-propanediol dehydrogenase. Abbreviations: G-3-P, glycerol-3-phosphate; DHA, dihydroxyacetone; 3- and 2-HPA, 3- and 2-hydroxypropionaldehyde; TCA, tricarboxylic acid cycle. All gene expression ratios shown for individual genes are statistically significant (P value of <0.05), with the exception of glpF qRT-PCR value 1.58 (P value of 0.17). The average gene expression ratios of the 4 downregulated genes (MSMEG_1546 to MSMEG_1549) are shown for dhaB.
